Curated chemical-gene interactions, Comparative Toxicogenomics Database
Organism: Cricetulus griseus

Interactions in context:
- [ERCC4 protein binds to ERCC1 protein] which results in decreased activity of the compound (PMID 22007867)
- MUTYH gene mutant form results in increased abundance of the compound (PMID 29289706)
- OGG1 gene mutant form results in increased abundance of the compound (PMID 29289706)

Effects on cell and tissue processes:
- [2-Naphthylamine affects reactive oxygen species metabolic process] which results in increased abundance of the compound, in CHO Cells, Intracellular Space (PMID 36040704)

Compound: Reactive Oxygen Species (MeSH D017382)
